MNXR126290: abieta-7,13-dien-18-ol hydroxylase

Reaction: H(+) + O2 + dehydroabietadienol + NADPH = NADP(+) + dehydroabietadienal + 2 H2O
Mass and charge balanced.
Compounds:
- H(+) (MNXM1; mnx:PROTON), H, charge 1, SMILES [H+]
- O2 (MNXM735438; chebi:15379), O2, charge 0, SMILES O=O
- dehydroabietadienol (MNXM738349; chebi:52486), C20H30O, charge 0, SMILES CC(C)C1=CC=C2C(=C1)CC[C@H]1[C@](C)(CO)CCC[C@]21C
- NADPH (MNXM738702; chebi:57783), C21H26N7O17P3, charge -4, SMILES NC(=O)C1=CN([C@@H]2O[C@H](COP(=O)([O-])OP(=O)([O-])OC[C@H]3O[C@@H](N4C=NC5=C4N=CN=C5N)[C@H](OP(=O)([O-])[O-])[C@@H]3O)[C@@H](O)[C@H]2O)C=CC1
- NADP(+) (MNXM5; chebi:58349), C21H25N7O17P3, charge -3, SMILES NC(=O)C1=CC=C[N+]([C@@H]2O[C@H](COP(=O)([O-])OP(=O)([O-])OC[C@H]3O[C@@H](N4C=NC5=C4N=CN=C5N)[C@H](OP(=O)([O-])[O-])[C@@H]3O)[C@@H](O)[C@H]2O)=C1
- dehydroabietadienal (MNXM734769; chebi:52487), C20H28O, charge 0, SMILES CC(C)C1=CC=C2C(=C1)CC[C@H]1[C@](C)(C=O)CCC[C@]21C
- H2O (WATER; mnx:WATER), H2O, charge 0, SMILES [H]O[H]
EC numbers: 1.14.14.145 (abieta-7,13-dien-18-ol hydroxylase)

The same reaction in each source database:
- Rhea 26257: dehydroabietadienol + NADPH + O2 + H(+) = dehydroabietadienal + NADP(+) + 2 H2O
- SABIO-RK 12873: H+ + NADPH + O2 + Dehydroabietadienol = 2 H2O + NADP+ + Dehydroabietadienal
